Ortholog: Flavivirus RNA-directed RNA polymerase NS5
KEGG ortholog K25332
Symbol: NS5
EC: 2.1.1.56., 2.1.1.57, 2.7.7.48

Pathways:
* Viral replication (map03240)
* Virion - Flavivirus and Alphavirus (map03264)

Functional classification:
* KEGG Orthology (KO) > Brite Hierarchies > Viral protein families > Viral proteins
* Enzymes > 2. Transferases > 2.1  Transferring one-carbon groups > 2.1.1  Methyltransferases > 2.1.1.57  methyltransferase cap1
* Enzymes > 2. Transferases > 2.7  Transferring phosphorus-containing groups > 2.7.7  Nucleotidyltransferases > 2.7.7.48  RNA-directed RNA polymerase
* Viral proteins > +ssRNA viruses > Flavivirus

Cross-references:
* GO: 0004482 0004483 0003968

References:
* Saw WG et al. Zika virus nonstructural protein 5 residue R681 is critical for dimer formation and enzymatic activity. FEBS Lett 593:1272-1291 (2019) doi:10.1002/1873-3468.13437
